Probable tRNA sulfurtransferase (gene THII, UniProt Q189U8, HMDBP12329); also called Sulfur carrier protein ThiS sulfurtransferase, Thiamine biosynthesis protein ThiI, tRNA 4-thiouridine synthase

Organism: Clostridioides difficile 630
EC: 2.8.1.4
Specific function: Catalyzes the ATP-dependent transfer of a sulfur to tRNA to produce 4-thiouridine in position 8 of tRNAs, which functions as a near-UV photosensor. Also catalyzes the transfer of sulfur to the sulfur carrier protein ThiS, forming ThiS-thiocarboxylate. This is a step in the synthesis of thiazole, in the thiamine biosynthesis pathway. The sulfur is donated as persulfide by IscS.
Domains: ThiI (PF02568), THUMP (PF02926)

Pathways
Biosynthesis of cofactors (map01240); Sulfur relay system (map04122); thiamine diphosphate biosynthesis; Thiamine metabolism (map00730)

Associated metabolites
4-Thiouridine

Gene Ontology
Biological process: tRNA thio-modification; thiamine diphosphate biosynthetic process; thiamine biosynthetic process
Cellular component: cytoplasm
Molecular function: ATP binding; tRNA binding; tRNA adenylyltransferase activity; sulfurtransferase activity

References
PMID 16804543